Organism: Homo sapiens
Source: UbiBrowser, known E3 ligase substrates

Substrates (7):
- AR (androgen receptor): PMID 19345326
- FOXA1 (forkhead box A1): PMID 30496760
- LIMK1 (LIM domain kinase 1): PMID 17188549
- LIMS1 (LIM zinc finger domain containing 1): PMID 22199232
- MXD1 (MAX dimerization protein 1): PMID 34094667
- NR0B2 (nuclear receptor subfamily 0 group B member 2): PMID 30323630
- TLE3 (TLE family member 3, transcriptional corepressor): PMID 29374067

E3 family: RING
E3 ubiquitin ligase: RNF6 (ring finger protein 6)
